Brief description of the interaction of a CD4+ T cell with B cells
Prospects for modulating the CD40/CD40L pathway in the therapy of the hyper-IgM syndrome. Xiangxue Meng, et al. Innate Immun. 2018 Jan;24(1):4-10. PMC6830763, F1

Brief description of the interaction of a CD4+ T cell with B cells. CD40L is transiently expressed on the surface of the CD4+ T cell after interaction between the T-cell receptor complex and MHC class II molecule. CD40L interacts with CD40 on the B cell and recruits TRAFs, leading to the expression of co-stimulatory molecules (CD80 and CD86) and IL-12 secretion, and the promotion of IFN-γ-dependent T-cell differentiation. Additionally, CD40 signaling in B cells activates NF-κB translocation to the nucleus via IKK-γ and IκB-α, leading to the expression of AID, UNG and DNA repair enzymes (latter not shown) in B cells, which results in CSR and SHM, and the generation of germinal centers and production of high-affinity Abs. The deficient molecules involved in HIGM are labeled in red and red box.

Candidate Homo sapiens genes, from OCR of the figure and alias matching: IFNG, CD4, CD28, CD40, CD80, CD86, UNG
